Metabolic stressors disturbing ER homeostasis in the TME
Endoplasmic reticulum stress responses in anticancer immunity. Sung-Min Hwang, et al. Nat Rev Cancer. 2025 Sep;25(9). PMC12486299, F1

a, In cancer cells, unconjugated bile acids induce endoplasmic reticulum (ER) stress by disrupting ER homeostasis, whereas taurine-conjugated bile acids mitigate the unfolded protein response (UPR) pathway activation. Taurine restriction intensifies ER stress, activating the protein kinase RNA-like ER kinase (PERK) pathway and promoting apoptosis in cancer cells. In CD8+ T cells, unconjugated bile acids, particularly the secondary bile acid lithocholic acid, induces ER stress, which promotes T cell exhaustion and dysfunction in advanced hepatocellular carcinoma. When taurine is depleted from the microenvironment due to cancer cell uptake, CD8+ T cells exhibit exhaustion via PERK–activating transcription factor 4 (ATF4) signalling, impairing cytokine production and upregulating immune checkpoints. Question marks indicate that the mechanism remains unknown. b, Lipid imbalance in the tumour microenvironment (TME), including cholesterol and glucosylceramide accumulation, disrupts ER homeostasis. Cholesterol accumulation activates inositol-requiring enzyme 1α (IRE1α)–XBP1s, impairing CD8+ T cell cytotoxicity. Glucosylceramide induces lipid saturation in tumour-associated macrophages, activating detrimental IRE1α–XBP1s signalling that promotes T cell suppression. c, Carbon monoxide (CO) is often elevated in the TME due to upregulation of haem oxygenase-1, which is induced by oxidative stress and chronic UPR activation. While controlled CO administration enhances mitochondrial–ER communication (the dashed line is shown here to indicate indirect interaction), improving CD8+ T cell metabolic resilience and antitumour activity, high levels of CO drive immunosuppressive phenotypes. ARG1, arginase 1; BiP, binding-immunoglobulin protein (also known as GPR78); CHOP, C/EBP homologous protein; CTLA4, cytotoxic T lymphocyte protein 4; EGFR, epidermal growth factor receptor; eIF2α; eukaryotic initiation factor 2α; LAG3, lymphocyte activation gene 3; LPCAT3, lysophosphatidylcholine acyltransferase 3; PD1, programmed cell death protein 1; ROS, reactive oxygen species; TIGIT, T cell immunoreceptor with Ig and ITIM domains; TIM3, T cell immunoglobulin and mucin-domain-containing-3

Automatic matches of the figure's words to Homo sapiens gene names (unchecked): SLC6A6, EGFR, EIF2A, ATF4, TOX, NR4A2, NR4A1, ATF6, LAG3, XBP1, CD244, TIGIT, CTLA4, LPCAT3, ARG1
